Ggt5 (MGI:MGI:1346063)
GO-CAM causal activity model. Organism: Mus musculus.

Annotated activities:
- Ggt5 acts causally upstream of or within inflammatory response [mutant phenotype: PMID 12163373]
- Ggt5 acts causally upstream of or within leukotriene D4 biosynthetic process [direct assay: PMID 9774450]
Other statements:
- Ggt5 (located in plasma membrane) [direct assay: PMID 12163373]